Candidate Homo sapiens genes, from OCR of the figure and alias matching: FLNB, USO1, NXF1, SEC14L2, TAP1, TAP2, ABCB9, PSMA1, PSMA2, PSMA3, PSMA4, PSMA5, PSMA6, PSMA7, PSMA8, PSMB1, PSMB10, PSMB2, PSMB3, PSMB4, PSMB5, PSMB6, PSMB7, PSMB8, PSMB9, PSMC1, PSMC2, PSMC3, PSMC4, PSMC5, PSMC6, PSMD1, PSMD10, PSMD11, PSMD12, PSMD13, PSMD14, PSMD2, PSMD3, PSMD4, PSMD5, PSMD6, PSMD7, PSMD8, PSMD9, PSME1, PSME2, PSME3, PSMF1, SEM1, USP5, CD8A, CD8B, HLA-C, CD4

Caption: Mechanisms of messenger ribonucleic acid (mRNA) vaccines for infectious diseases and cancers. mRNA molecules encoding tumor antigens are injected into body (either with or without delivery vehicles). The mRNA molecules are taken up and translated into protein antigens by antigen presenting cells (APCs). After proteasomal processing of proteins, antigen peptides associate with major histocompatibility complex (MHC) Class I molecule in the endoplasmic reticulum and are transferred to the APC surface, activating CD8+ T cells for a specific cellular immune response. Protein antigens, which are sorted for the endosome route, can activate CD4+ T cells via the MHC Class II presentation pathway. The secretory protein antigen or membrane antigen encoded by mRNA can stimulate B cells to produce neutralizing antibodies, and activate phagocytes such as macrophages to secrete inflammatory cytokines, facilitating the clearance of circulating infectious pathogens and tumor cells
Paper: mRNA vaccines in the prevention and treatment of diseases. Yangzhuo Gu, et al. MedComm (2020). 2022 Sep;3(3):e167. PMC9409637, F5
Pathway figure: mRNA vaccines in the prevention and treatment of diseases
